MNXR133253: phosphoenolpyruvate--protein phosphotransferase

Reaction: 2-oxobutanoate + Protein N-phosphohistidine = (Z)-3-Methyl-phosphoenolpyruvate + Protein histidine
Not balanced or not checked.
Compounds:
- 2-oxobutanoate (MNXM159; chebi:16763), C4H5O3, charge -1, SMILES CCC(=O)C(=O)[O-]
- Protein N-phosphohistidine (MNXM730390; sabiorkM:1370), C7H9N4O5P*2, charge 0, SMILES [*]NC(=O)C(CC1=CN=CN1P(=O)(O)O)NC([*])=O
- (Z)-3-Methyl-phosphoenolpyruvate (MNXM165394; sabiorkM:21238)
- Protein histidine (MNXM3704; keggC:C00615), C7H8N4O2*2, charge 0, SMILES [*]NC(=O)[C@H](CC1=CNC=N1)NC([*])=O
EC numbers: 2.7.3.9 (phosphoenolpyruvate--protein phosphotransferase)

The same reaction in each source database:
- SABIO-RK 7178: Protein histidine + (Z)-3-Methyl-phosphoenolpyruvate = Protein N-phosphohistidine + 2-Oxobutyrate
